Automatic matches of the figure's words to Homo sapiens gene names (unchecked): ADA, ADAD1, ADAD2, ADAR, ADARB1, ADARB2, ADAT1, ADAT2, ADAT3, HTR1B, PSMD7, RPS12, GCLC, UGCG

Caption: Workflow diagram of drug similarity evaluation based on pathway fingerprints. Left part shows network schema, meta-path, path instance of drug-target-pathway network. In the middle, the explanation of PathSim algorithm was shown using calculation of similarity of drug1 and drug2 as an example. First, based on the ‘drug-target-pathway’ Heterogenous network, metapath between drug1,2 and metapath for themselves were retrieved. Then the metapath is used for calculation of similarity between drug 1 and drug 2. Right part shows the workflow diagram of this study
Paper: Investigation of pharmacological mechanism of natural product using pathway fingerprints similarity based on “drug-target-pathway” heterogenous network. Feifei Guo, et al. J Cheminform. 2021;13:68. PMC8454151, F6
Pathway figure: Investigation of pharmacological mechanism of natural product using pathway fingerprints similarity based on “drug-target-pathway” heterogenous network
